furcellaranase
KEGG ortholog K29251
EC: 3.2.1.-
